Relations of Homo sapiens CTNNB1 in Comparative Toxicogenomics Database, through Pathway Commons
This database curates links between chemicals and genes. Its gene-to-gene pairs are inferred by rule, often only because both genes are linked to the same chemical, so the cited papers may not show a direct effect.

CTNNB1 changes the state of CDH1 [PMID 16489032].
CTNNB1 controls expression of ACTA2 [PMID 33131013, 35115509]; ALDH1A1; BAX [PMID 34434487]; BCL2 [PMID 34434487]; BGLAP [PMID 26478571]; BIRC5 [PMID 23333577]; BMP4 [PMID 23333577]; CASP3 [PMID 34434487]; CASP7 [PMID 29974605]; CCN4 [PMID 19238344]; CCND1 [PMID 7559524, 9671490, 10201372, 10318916, 10500157, 11243864 and 18 more]; CD44 [PMID 16878161]; CDH1 [PMID 12646922, 32112862, 35115509]; CDH11 [PMID 19274078]; CDH2 [PMID 32112862]; CDH5 [PMID 33131013]; CDK4 [PMID 18291362]; CDKN1A; COL1A1 [PMID 35115509]; COL3A1 [PMID 27595240]; CYP1A1 [PMID 34403729]; DKK4 [PMID 17397822]; HIF1A [PMID 34900531]; ID2 [PMID 11572874, 17310985, 19503085, 23333577]; IL10 [PMID 34434487].
CTNNB1 controls expression of IL1B [PMID 34434487]; IL6 [PMID 34434487]; KRT1 [PMID 11445543, 12646922, 24658506]; LORICRIN [PMID 24658506]; MET; MIR21 [PMID 34942272]; MMP2 [PMID 17306568, 32112862]; MMP7 [PMID 23333577]; MYC [PMID 1630819, 3045126, 3677090, 9671459, 9727977, 12150994 and 23 more]; NANOG; PCNA; POU5F1 [PMID 20074550]; PROM1; RUNX2 [PMID 26478571]; SPP1 [PMID 26478571]; TNF [PMID 34434487]; VEGFA [PMID 20696143]; VIM [PMID 32112862, 33131013].
CTNNB1 has its expression controlled by ADM2 [PMID 34434487]; AGRN [PMID 36620879]; AGT; AOC4P; ARL6 [PMID 32522577]; AXIN1 [PMID 32005247]; BMP7 [PMID 25663515]; CAB39L [PMID 29059232]; CAT [PMID 21854796, 22552367]; CDH2 [PMID 16580782]; DHFR [PMID 19727391]; DKK1 [PMID 26478571, 29163160]; ESR1 [PMID 26990689]; FAM83A; FGF2 [PMID 37664457]; GSK3B [PMID 28720477, 31715269]; HOXA-AS2 [PMID 32048402]; HSPA1A [PMID 22493441]; IGF1 [PMID 28886972]; IL1B; INS [PMID 28628672]; ITGB1 [PMID 32818624]; KIF23; KLF7 [PMID 37734194]; MIR106B [PMID 32048402].
CTNNB1 has its expression controlled by MIR21 [PMID 34942272]; MIR214 [PMID 32360864]; MIR410; NAMPT; NEAT1 [PMID 30291867]; NFE2L2 [PMID 27477297]; NOG [PMID 27188386]; PIN1 [PMID 30093655]; PKM [PMID 22245592]; PLAUR; PPARA [PMID 23978332]; PPP2CA [PMID 28548306, 30567741]; PPP2R5A [PMID 30567741]; RASSF5; SFRP2 [PMID 20069066]; SIRT1 [PMID 22245592]; SP1 [PMID 29663660]; TGFB1 [PMID 26685284]; TMED3; TNFSF10 [PMID 19100720]; TRIM26; WNT1 [PMID 30171970]; WNT3A; YWHAH [PMID 33131013].
CTNNB1 has its state changed by ABCB1 [PMID 15112361, 15670774]; ABCC1 [PMID 12018890, 12181429, 23052202]; ADIPOQ [PMID 19081562, 26990689, 27156127]; AKR1C3 [PMID 19010312, 20036328, 21910479, 24211779, 26990689, 27156127]; AKR7A2 [PMID 21910479, 24211779]; ALB [PMID 11961005, 24211779]; ALOX5 [PMID 10698703, 24211779]; AOC3 [PMID 16081681, 24211779]; APP [PMID 12192006, 24211779, 24276282]; AQP7 [PMID 11972053, 32406909]; AQP9 [PMID 11972053, 12181429, 15336539, 16968895, 19100828, 19341753 and 3 more]; AS3MT [PMID 28537708, 32406909]; ATP7A [PMID 24211779, 29058724]; BMP15 [PMID 22366471, 26990689, 27156127]; BMP2 [PMID 23313114, 26990689, 27156127]; CA1 [PMID 16844947, 23720494]; CASP3 [PMID 10748026]; CAT [PMID 7491977, 9825118, 11297530, 11641398, 18930813, 19231354 and 7 more]; CD247 [PMID 16051482, 24792400]; CD28 [PMID 16051482, 24792400]; CD3D [PMID 16051482, 24792400]; CD3E [PMID 16051482, 24792400]; CD3G [PMID 16051482, 24792400]; CGA [PMID 19501113, 20378682, 22451503, 26990689, 27156127]; CGB3 [PMID 8263139, 18191855, 19368227, 20130263, 22429990, 22461451 and 3 more].
CTNNB1 has its state changed by CGB5 [PMID 8263139, 18191855, 19368227, 20130263, 22429990, 22461451 and 3 more]; CGB8 [PMID 8263139, 18191855, 19368227, 20130263, 22429990, 22461451 and 3 more]; COMT [PMID 15288375, 26990689, 27156127]; CSF2 [PMID 24211779, 37871686]; CSF3 [PMID 12181429, 22940758]; CSNK1A1 [PMID 9065402, 9312064, 9482734, 10023673, 10421629, 10488109 and 56 more]; CTSL [PMID 23968587, 32406909]; CYP19A1 [PMID 9435150, 16024248, 16030167, 16054388, 16569475, 21259292 and 5 more]; CYP1A1 [PMID 24211779, 25061110, 26990689, 27156127, 30567741, 31374317 and 1 more]; CYP1A2 [PMID 12401345, 15155557, 17097115, 19135037, 21915887, 23850985 and 9 more]; CYP27A1 [PMID 8443234, 8496670, 9215552, 9660774, 11408283, 11714861 and 9 more]; CYP27B1 [PMID 16051482, 16494812, 21542014, 26704532]; CYP2C19 [PMID 9714305, 26990689, 27156127]; CYP2C9 [PMID 24211779, 25061110]; CYP2D6 [PMID 21402134, 24211779, 25061110, 28886972]; CYP2E1 [PMID 15051535, 24211779, 25061110, 28886972]; CYP3A4 [PMID 21402134, 24211779, 25061110, 28886972]; CYP3A5 [PMID 21402134, 28886972]; CYP4A11 [PMID 24211779, 25061110]; DCXR [PMID 24211779, 28595002]; DEFA1; DEFA1B; DKK1 [PMID 26420483]; EGF [PMID 1502195, 7962096, 8081883, 14517306, 16844947, 18316596]; EP300 [PMID 19047049].
CTNNB1 has its state changed by ESR1 [PMID 16061840, 26990689, 27156127]; ESRRA [PMID 20351196, 26990689, 27156127]; FGF23 [PMID 15264182, 15917335, 16020653, 16051482]; FGF8 [PMID 26990689, 27156127]; FGF9 [PMID 22798350, 26990689, 27156127]; FSHB [PMID 8263139, 17028438, 18535249, 19081562, 19501113, 22067323 and 13 more]; GC [PMID 6894152, 16051482]; GDF9 [PMID 22366471, 26990689, 27156127]; GPX1 [PMID 8824885, 24211779]; GSK3B [PMID 8666229, 9065402, 9233789, 9312064, 9482734, 9990852 and 126 more]; GSTO1 [PMID 16930657, 32406909]; HRAS [PMID 14971653, 27323401]; HSD17B1 [PMID 16054388, 18855374, 26990689, 27156127]; HSD17B12 [PMID 16166196, 17280614, 17641292, 26990689, 27156127]; HSD17B2 [PMID 16054388, 26990689, 27156127]; HSD17B4 [PMID 16054388, 26990689, 27156127]; HSD17B7 [PMID 16054388, 26990689, 27156127]; HSPA1B [PMID 16513158, 16844947]; HTN3 [PMID 18975018, 24211779]; IAPP [PMID 23793354, 24211779]; IFNA1 [PMID 16005709, 16844947]; IFNA13 [PMID 16005709, 16844947]; IFNG [PMID 16844947, 19306086, 24211779, 24518246]; IGF1 [PMID 17656051, 19081562, 21239528, 21315524, 22798350, 22843358 and 5 more]; IGF2 [PMID 24055520, 26990689, 27156127].
CTNNB1 has its state changed by IL13 [PMID 24211779, 24518246]; IL1A [PMID 1502195, 9278552, 16844947]; IL1B [PMID 1502195, 10802230, 16844947, 24211779]; IL24 [PMID 17024233]; IL6 [PMID 16513158, 16844947, 20471814, 21333594]; INS [PMID 22031853, 24211779]; LEP [PMID 10965932, 16844947]; LHB [PMID 8263139, 19394185, 23433069, 26990689, 27156127]; MCOLN1 [PMID 16844947, 20864526]; MIR182 [PMID 16844947, 22045813]; MIR183 [PMID 16844947, 22045813]; MIR96 [PMID 16844947, 22045813]; MPO [PMID 1666626, 28886972]; NAMPT [PMID 23315983, 26990689, 27156127]; NBDY [PMID 16844947, 23720494]; NGB [PMID 16844947, 19154338]; NQO1 [PMID 9343371, 15044633, 24211779]; PNP [PMID 12928150, 19248796, 32406909]; POR [PMID 20561902, 21215309, 24211779, 25061110, 27558805, 29058724]; PPCDC [PMID 16844947, 23720494]; PRDX1 [PMID 24211779]; PRKCD [PMID 24211779, 25523949, 25639486]; PRL [PMID 2943108, 12650681, 26990689, 27156127]; PRNP [PMID 17112476, 24211779]; PSEN1 [PMID 11266469, 16844947, 21239495].
CTNNB1 has its state changed by PTH [PMID 15891005, 16051482]; SIAH1 [PMID 16735606]; SIRT1 [PMID 19047049]; SIRT6 [PMID 24211779, 36356655]; SLC11A2 [PMID 16844947, 19306086]; SLC22A1 [PMID 15670774, 24947867]; SLC22A6 [PMID 11756231, 12388633]; SLC22A9 [PMID 11756231, 12388633]; SLC2A1 [PMID 12181429, 17064664]; SLC30A1 [PMID 16844947, 18615482]; SLC30A2 [PMID 16844947, 17065149, 17126599, 17349999, 19494234, 19496757]; SLC30A3 [PMID 16844947, 17349999]; SLC30A5 [PMID 16844947, 17234632]; SLC30A8 [PMID 16844947, 16984975]; SLC39A1 [PMID 11301334, 12888280, 14525987, 15322118, 16844947, 17126599 and 1 more]; SLC39A4 [PMID 12801924, 14709598, 15322118, 16844947, 17126599, 17202136]; SLC39A6 [PMID 12839489, 16844947, 17126599, 18272141]; SLC39A8 [PMID 16844947, 18390834]; SLC45A4 [PMID 24211779, 29058724]; SLCO1A2 [PMID 15670774, 24947867]; SLCO1B1 [PMID 15670774, 16479312, 24947867, 32406909]; SLCO1B3 [PMID 15670774, 24947867]; SLCO2A1 [PMID 15670774, 24947867]; SLCO2B1 [PMID 15670774, 24947867]; SLCO5A1 [PMID 15670774, 24947867].
CTNNB1 has its state changed by SNCA [PMID 24211779]; SOD1 [PMID 8824885, 24211779]; SOD2 [PMID 10464329, 11297530, 12538496, 16162655, 16910777, 18930813 and 5 more]; SRC [PMID 9628900, 10593980, 11279024, 11836526, 12571228, 12740122 and 27 more]; STAR [PMID 12368294, 15863358, 33131013]; SULT1E1 [PMID 26990689, 27156127]; TGFB1 [PMID 15684397, 16314428, 18635743, 26990689, 27156127]; TNF [PMID 7532385, 7534305, 9374527, 10802230, 12723939, 16030167 and 8 more]; TRPM7 [PMID 16844947, 30770447]; TRPV5 [PMID 16844947, 23968883]; TRPV6 [PMID 16844947, 21146870]; VEGFA [PMID 24211779, 31162603]; WNT3A [PMID 9312064, 9482734, 10023673, 10421629, 10488109, 10652270 and 15 more]; WNT7A [PMID 24999626].
CTNNB1 is affected by (+)-sesamin [PMID 33561518]; (-)-demecolcine [PMID 23649840]; (-)-epigallocatechin 3-gallate [PMID 12351151, 16968065]; (-)-matairesinol [PMID 20510325]; (1->3)-beta-D-glucan [PMID 11739494]; 1,1,1-Trichloro-2-(o-chlorophenyl)-2-(p-chlorophenyl)ethane [PMID 26225806]; 1,1-bis(2-aminoethyl)-2-hydroxy-3-oxotriazane [PMID 16580782, 19238344]; 17beta-estradiol [PMID 16053526, 23684557, 26990689, 27156127, 33047385]; 17beta-hydroxy-17-methylestra-4,9,11-trien-3-one [PMID 17220478]; 2,2',4,4'-Tetrabromodiphenyl ether [PMID 31675489]; 2,3,7,8-tetrachlorodibenzodioxine [PMID 17586704, 22134133, 22902829, 24231000, 29704546]; 2-(2-amino-3-methoxyphenyl)chromen-4-one [PMID 18710790]; 2-methoxy-17beta-estradiol [PMID 18485479]; 27-Hydroxycholesterol [PMID 33131013]; 3-Nitrobenzanthrone [PMID 34036453]; 3-aminobenzamide [PMID 15670817]; 3-isobutyl-1-methyl-7H-xanthine [PMID 28628672]; 4,4'-sulfonyldiphenol [PMID 28628672, 34186270, 36565802]; 4-(N-nitrosomethylamino)-1-(3-pyridyl)butan-1-one [PMID 28321046]; 4-hydroxynon-2-enal [PMID 12419474, 24825450]; 4-methylthio-2-oxobutanoic acid [PMID 28414304]; 5-aza-2'-deoxycytidine [PMID 19234609, 19387464, 21515334, 30125549, 30303745, 36318118]; 6-bromoindirubin-3'-oxime [PMID 18624906, 19727391, 22975441, 26259606]; 7,12-dimethyltetraphene [PMID 29663660]; AH23848 [PMID 19407222].
CTNNB1 is affected by Aeroplysinin 1 [PMID 27120392]; Arsenic [PMID 22552367, 29107899, 30890376, 33047385]; Arsenic Trioxide [PMID 12181429, 17512576, 18485479, 20458559, 26966376, 28565807 and 4 more]; Atropine [PMID 17390078]; Butylbenzyl phthalate [PMID 22552774]; CGS-21680 [PMID 27595240]; CH-223191 [PMID 34424684]; CHIR 99021 [PMID 26259606, 31715269, 32005247, 34687144, 34933054]; Ca ++ [PMID 11809840, 14610057, 24658506]; Cryptotanshinone [PMID 30208247]; DDE [PMID 25386960, 27589886]; DDT [PMID 22902829, 24968063]; Destruxin B [PMID 22465936, 24434019]; Dictamnine [PMID 34861243]; FR900359 [PMID 37730182]; Glucose [PMID 18004065, 29163160, 35385194]; Glyphosate [PMID 31295307]; Honokiol [PMID 34973135]; L-ascorbic acid 2-phosphate [PMID 35738543]; LGK974 [PMID 30205152]; LY294002 [PMID 19814765, 22046442, 22859221, 22884995, 23143138, 23219847 and 3 more]; Lactic Acid [PMID 30851411]; ML-7 [PMID 18710790]; Manganese [PMID 17175027]; N,N,N',N'-tetrakis(2-pyridylmethyl)ethylenediamine [PMID 16844947].
CTNNB1 is affected by N-[2-(4-bromocinnamylamino)ethyl]isoquinoline-5-sulfonamide [PMID 22493441]; N-acetyl-L-cysteine [PMID 16282376, 24961358, 24968063, 28321046, 28343033, 33131013]; N-benzyloxycarbonyl-L-leucyl-L-leucyl-L-leucinal [PMID 14555707, 16878161, 17030184, 17219422, 20510325, 21472727 and 7 more]; N-tosyl-L-phenylalanyl chloromethyl ketone [PMID 17030184]; NMN zwitterion [PMID 32005247]; Ophiopogonin D [PMID 32818624]; PP2 [PMID 30261222, 32956863]; Piplartine [PMID 35085581]; Radon [PMID 32949624]; Resveratrol [PMID 11895924, 17188708, 18347188, 19665018, 20696143, 22245592 and 8 more]; Rosiglitazone [PMID 20847119]; SB 203580 [PMID 19814765, 32060308]; SU6656 [PMID 23527294]; Salinomycin [PMID 26896736, 34806536]; Tanshinone I [PMID 32886829]; Vincristine [PMID 23649840]; Vitamin E [PMID 30935902]; XAV939 [PMID 24231000, 24534281, 25061499, 32112862, 34758370, 34933054 and 1 more]; Zinc deficiency [PMID 16844947]; [6]-Shogaol [PMID 27645308]; acetylleucyl-leucyl-norleucinal [PMID 29974605]; acetylsalicylic acid [PMID 12813129, 16878161, 17357503]; acrolein [PMID 20525806, 32699268, 32845096]; adenosine [PMID 34070360]; all-trans-retinoic acid [PMID 16236135, 17064353, 17219422, 21924320, 30093655, 33167477].
CTNNB1 is affected by all-trans-retinol [PMID 17219422]; alpha-pinene [PMID 32699268]; amiodarone [PMID 34434487]; andrographolide [PMID 35917943]; aristolochic acid A [PMID 25663515]; arsenic trichloride [PMID 21854796]; arsenite(3-) [PMID 17400267, 32406909]; atazanavir sulfate [PMID 33819548]; benzo[a]pyrene [PMID 21714911, 22228805, 22300585, 26314263]; berberine [PMID 26478571]; betulin [PMID 33181113]; betulinic acid [PMID 30136359, 33181113]; bis(2-ethylhexyl) phthalate [PMID 26219507, 27495896, 30944277, 37734194]; bisphenol A [PMID 19497385, 21786754, 24532171, 25381574, 26063408, 26922907 and 18 more]; bisphenol F [PMID 28628672, 34186270]; bortezomib [PMID 18485479, 19100720]; bosutinib [PMID 16489032]; brazilein [PMID 23948132]; bruceine D [PMID 34900531]; cadmium atom [PMID 22884995, 23080431, 24798214, 32522577]; cadmium dichloride [PMID 20459685, 24532171, 26472689, 28527916]; caffeine [PMID 35688186]; calcitriol [PMID 16051482, 20043299]; calyculin a [PMID 12813129, 16878161]; cannabidiol [PMID 32060308].
CTNNB1 is affected by carbamazepine [PMID 24752500]; carboxy-PTIO [PMID 35985571]; celastrol [PMID 31715269]; celecoxib [PMID 19682443]; chenodeoxycholic acid [PMID 33819548]; chlordecone [PMID 11695219]; chlorpyrifos [PMID 32956863, 33930485, 34424684]; chromium(6+) [PMID 22552367, 23518002, 27323401]; chrysin [PMID 20457140]; cisplatin [PMID 20074550, 23628706, 30871063, 31103702, 34476871, 34687144]; cobalt dichloride [PMID 17553155, 19320972, 26314263]; cordycepin [PMID 34070360, 34858524]; corosolic acid [PMID 24566423]; cortisol [PMID 25763180]; coumarin [PMID 32578917]; crocidolite asbestos [PMID 17331233, 21570478, 24160326]; curcumin [PMID 10783313, 17041101, 19294764, 19573523, 27645308, 30935902]; cyclosporin A [PMID 20106945, 25562108]; deguelin [PMID 21472727, 22986522, 33512557]; delta-tocotrienol [PMID 21453743]; deoxycholic acid [PMID 33819548]; desferrioxamine B [PMID 20338187, 34648812]; dexamethasone [PMID 28628672, 35738543]; diallyl disulfide [PMID 20600798, 23663050]; diallyl trisulfide [PMID 22578287, 23663050, 29626521].
CTNNB1 is affected by diazoxide [PMID 19052819]; dibutyl phthalate [PMID 22552774, 22975441]; diclofenac [PMID 24752500]; dicrotophos [PMID 28302478]; diethylstilbestrol [PMID 14648872, 36621641]; dimethyl sulfoxide [PMID 20091315]; dioscin [PMID 24742230]; dioxygen [PMID 17175027, 22245592, 25297617, 33181113, 34648812, 34900531]; dizocilpine maleate [PMID 31563592]; dorsomorphin [PMID 27188386]; doxorubicin [PMID 23956100, 29803840, 32886829, 36636964]; eckol [PMID 21514314]; endosulfan [PMID 22677888, 22902829, 28108160]; erlotinib hydrochloride [PMID 30136359, 34463000]; ethanol [PMID 26014148, 30567741]; ethosuximide; eugenol [PMID 31926151]; famotidine [PMID 31563592]; fisetin [PMID 30802432, 31606474]; fluoride salt [PMID 30890376, 36063856]; flutamide [PMID 21111724]; folic acid [PMID 16361273, 28639913]; formaldehyde [PMID 23649840]; fulvestrant [PMID 31601247, 32956863, 36565802]; geldanamycin [PMID 17024233].
CTNNB1 is affected by gemcitabine [PMID 25605917, 38000456]; gingerol [PMID 18058799, 27645308]; glycerol 2-phosphate [PMID 35738543]; glycochenodeoxycholic acid [PMID 33819548]; glycocholic acid [PMID 33819548]; glycodeoxycholic acid [PMID 33819548]; heptachlor [PMID 22902829]; hexachlorophene [PMID 16735606]; hydrogen peroxide [PMID 12419474, 16204253, 24211779, 26482937]; hydroquinone [PMID 28886972, 30567741]; hydroxyflutamide [PMID 28163245]; imatinib methanesulfonate [PMID 27492973]; indometacin [PMID 11756231, 12813129, 15188006, 15963497, 28628672, 31916655]; isoorientin [PMID 34019859]; isopimaric acid [PMID 36754215]; isoquercitrin [PMID 30597948]; isovitexin 8-C-beta-glucoside [PMID 29849451]; ivermectin [PMID 32959892]; juglone [PMID 31916655]; kaempferol [PMID 36243145]; kenpaullone [PMID 21111724]; lactacystin [PMID 11756231, 26040106]; lead diacetate; lead nitrate [PMID 35738543]; lipopolysaccharide [PMID 11739494, 32048402, 36243145].
CTNNB1 is affected by lithium chloride [PMID 12813129, 16053526, 16076840, 16735606, 19228266, 19679347 and 21 more]; lithocholic acid [PMID 20043299]; loliolide [PMID 31601058]; losartan [PMID 28578904]; lovastatin [PMID 17234346]; lupeol [PMID 20732907]; luteolin [PMID 32268164]; manganese(II) chloride [PMID 17175027]; melatonin [PMID 26990689]; menadione [PMID 31238027]; metformin [PMID 34432352]; methotrexate [PMID 19727391]; methyl methanesulfonate [PMID 23649840]; methylmercury chloride [PMID 23179753, 29581082]; methylmercury(1+) [PMID 26314263]; microcystin-LR [PMID 20421190]; mifepristone [PMID 17584828]; mono(2-ethylhexyl) phthalate [PMID 22321834]; myricetin [PMID 22245592]; naringin [PMID 24915843, 26482937]; niclosamide [PMID 19772353, 21531761, 22576131, 24534281, 24552774, 24736023 and 6 more]; nimesulide [PMID 16331303]; nitroglycerin [PMID 17030184]; ochratoxin A [PMID 26314263, 32617660]; okadaic acid [PMID 16878161, 31115591].
CTNNB1 is affected by olanzapine [PMID 31563592]; ozone [PMID 32699268, 32845096]; paclitaxel [PMID 23956100, 34648812]; palbociclib [PMID 22869556]; paracetamol [PMID 19679878, 21420995, 27761495, 30567741, 33819548]; paraquat [PMID 30205152]; parathion [PMID 17390078]; parecoxib [PMID 35917206]; perfluorooctane-1-sulfonic acid [PMID 30738844, 32790152]; perfluorooctanoic acid [PMID 23978332, 25743374, 32790152]; phenol red [PMID 31629898]; phenylmercury acetate [PMID 26272509, 27188386]; phorbol 13-acetate 12-myristate [PMID 24211779]; pinostrobin [PMID 37164308]; pinosylvin [PMID 23333577]; pioglitazone [PMID 20847119]; piperine [PMID 30935902]; proanthocyanidin [PMID 37551626]; prostaglandin E2 [PMID 18395713, 30208247]; quercetin [PMID 15670774, 18624906, 19440933, 19814765, 20501703, 20596804 and 3 more]; quinacrine [PMID 28720477]; rigosertib [PMID 25472472]; silicon dioxide [PMID 36223831]; sodium arsenite [PMID 16054901, 22859221, 23143138, 23219847, 24961358, 25879800 and 3 more]; sodium fluoride [PMID 24300170, 29447955, 33982124, 34942272, 36063856].
CTNNB1 is affected by sorafenib [PMID 24434019]; sporidesmin A [PMID 28193462]; sulindac [PMID 10223192, 11751639, 18291362]; sulindac sulfide [PMID 14555707, 14710233, 15188006]; sulindac sulfone [PMID 10910034, 11602670, 12392815, 14555707]; sunitinib [PMID 25605917]; talmapimod [PMID 33131013]; tamoxifen [PMID 22046442, 23921149]; temozolomide [PMID 31758290]; tert-butyl hydroperoxide [PMID 20847119]; testosterone [PMID 21468052, 28163245]; tetramethylpyrazine [PMID 24961358, 27477297]; thymoquinone [PMID 32112862]; toluene 2,4-diisocyanate [PMID 30261222]; topotecan [PMID 20457140]; toxoflavin [PMID 14749129]; tremolite asbestos [PMID 22578742]; tributylstannane [PMID 26314263]; trichostatin A [PMID 18538736, 22552774, 24935251, 26272509, 27188386]; troglitazone [PMID 20847119]; tyrphostin AG 1478 [PMID 17400267, 29974605]; ursolic acid [PMID 24566423]; valproic acid [PMID 23179753, 24383497, 24935251, 26272509, 27188386]; volatile organic compound [PMID 32699268]; vorinostat [PMID 17417771].
CTNNB1 is affected by warfarin [PMID 26206560]; wogonin [PMID 23872260]; wortmannin [PMID 11739494, 28163245, 28321046].
CTNNB1 is in a complex with APC [PMID 10906131, 11157977, 16188939]; AXIN1 [PMID 10906131, 11157977, 11818547, 16188939, 27046831]; BTRC; CCND1; CDH1 [PMID 11113628, 14718571, 16038619, 16184169, 26701804]; CDH5 [PMID 17057644, 18662404]; CTNNBIP1 [PMID 21885566]; EP300 [PMID 15782138, 26841870]; ESR1 [PMID 17852416]; G3BP1; GSK3B [PMID 10906131, 11157977, 11818547]; LEF1 [PMID 11212302, 11751639, 14681455, 17113388, 19136966, 21075118 and 1 more]; MYC; NDRG1; PLAUR; PPP2R5A [PMID 11818547]; TCF4 [PMID 15782138, 16007074, 26619963]; TCF7L2 [PMID 17072303, 22699938]; VDR; YWHAH.